Sodium/proline symporter (putP, PA0783); also called Proline permease, Propionate transporter

Organism: Pseudomonas aeruginosa PAO1
Location: Cell inner membrane; Multi-pass membrane protein
General function: Involved in proline:sodium symporter activity
Specific function: Catalyzes the sodium-dependent uptake of extracellular L-proline. This protein is also capable of using lithium as the transport cation. Also catalyzes the uptake of propionate

Reactions
Na +[periplasm] + L-proline [periplasm] => Na +[cytosol] + L-proline [cytosol]
Na+[periplasm] + L-proline[periplasm] => Na+[cytosol] + L-proline[cytosol]

Metabolites
L-Proline; Lithium; Propionic acid; Sodium

Gene Ontology
Component: cell part; integral to membrane; intrinsic to membrane; membrane; membrane part
Function: alkali metal ion binding; binding; cation binding; ion binding; metal ion binding; organic acid transmembrane transporter activity; organic acid:sodium symporter activity; proline:sodium symporter activity; sodium ion binding; sodium:amino acid symporter activity; substrate-specific transmembrane transporter activity; transmembrane transporter activity; transporter activity
Process: amine transport; amino acid transport; cation transport; establishment of localization; ion transport; monovalent inorganic cation transport; neutral amino acid transport; proline transport; sodium ion transport; transmembrane transport; transport